Regulated entity: DEAF1
Type: protein
Organism: Homo sapiens
Identifier: O75398
Protein name: Deformed epidermal autoregulatory factor 1 homolog

Curated causal relations that act on it:
MECP2 (Methyl-CpG-binding protein 2) up-regulates the activity of DEAF1 by binding.
  Evidence (PMID 29636529; Mus musculus, brain): We show that MeCP2 enhances Deaf1 binding to its HTR1A site and co-immunoprecipitates with Deaf1 in cells and brain tissue.To address the role of MeCP2 in HTR1A regulation in vivo, mice with conditional knockout of MeCP2 in adult 5-HT neurons (MeCP2 cKO) were generated. These mice exhibited increased 5-HT1A autoreceptor levels and function, consistent with MeCP2 enhancement of Deaf1 repression in 5-HT neurons.